Data on one enzyme class from the literature (BRENDA)
Natural substrates and products in Chlorella variabilis: a long-chain fatty acid + hv -> a long-chain alkane + CO2 (the enzyme catalyzes the decarboxylation of free fatty acids to n-alkanes or -alkenes in response to blue light) [Sorigue 2017]
Cofactors in Chlorella variabilis: FAD [Sorigue 2017]
Natural substrates and products in Chlorella variabilis NC64A: a long-chain fatty acid + hv -> a long-chain alkane + CO2 (the enzyme catalyzes the decarboxylation of free fatty acids to n-alkanes or -alkenes in response to blue light) [Sorigue 2017]

Enzyme: EC 4.1.1.106:  fatty acid photodecarboxylase.
Protein in Chlorella variabilis: studied in [Sorigue 2017]
Protein in Chlorella variabilis NC64A: studied in [Sorigue 2017]

References:
[Sorigue 2017] Sorigue, D.; Legeret, B.; Cuine, S.; Blangy, S.; Moulin, S.; Billon, E.; Richaud, P.; Brugiere, S.; Coute, Y.; Nurizzo, D.; Mueller, P.; Brettel, K.; Pignol, D.; Arnoux, P.; Li-Beisson, Y.; Peltier, G.; Beisson, F. An algal photoenzyme converts fatty acids to hydrocarbons (2017), Science, 357, 903-907 .